Organism: Shigella flexneri

Member: tRNA (guanine-N(7)-)-methyltransferase, gene trmB (SF2957), UniProt P0A8I7, EC 2.1.1.33
  guanosine(46) in tRNA + S-adenosyl-L-methionine = N(7)-methylguanosine(46) in tRNA + S-adenosyl-L-homocysteine [RHEA:42708]
  Function: Catalyzes the formation of N(7)-methylguanine at position 46 (m7G46) in tRNA.
  Evidence for the pathway: by sequence model

Pathway: N(7)-methylguanine-tRNA biosynthesis (trna modification) in Shigella flexneri.
